Text mining of the figure suggests these Homo sapiens genes: IL6, CXCL8, SOCS3, STAT3

Caption: JSI-124 treatment activates the NF-κB pathway by phosphorylation (P) of NF-κB p65 protein, subsequent nuclear localization and IκBα degradation (Ub, ubiquitin). Once in the nucleus, phosphorylated NF-κB dimers bind to the promoters of IL-6, IL-8 and SOCS3 and begin gene transcription. IL-6 and IL-8 mRNA are translated into protein and secreted into the medium. SOCS3 mRNA is also translated into protein and acts as a negative regulator of JAK/STAT3, preventing STAT3 activation.
Paper: Activation of the NF-κB pathway by the STAT3 inhibitor JSI-124 in human glioblastoma cells. Braden C. McFarland, et al. Mol Cancer Res. ;11(5):494-505. PMC3656973, F7
Pathway figure: Activation of the NFKB pathway by the STAT3 inhibitor JSI-124 in human glioblastoma cells
